A human signalling or metabolic network element (an asterisk marks a variant)

Definition
CCL2 -> CCR2 -> GNB/G -> PI3K

Steps
1. CCL2 activates CCR2.
2. CCR2 activates GNB/G (GNB1, GNB2, GNB3, GNB4, GNB5, GNG2, GNG3, GNG4, GNG5, GNG7, GNG8, GNG10, GNG11, GNG12, GNG13, GNGT1, GNGT2).
3. GNB/G activates PI3K (PIK3CA, PIK3CB, PIK3CD).

Genes
- CCL2; C-C motif chemokine ligand 2 (GeneID 6347)
- CCR2; C-C motif chemokine receptor 2 (GeneID 729230)
- GNB1; G protein subunit beta 1 (GeneID 2782)
- GNB2; G protein subunit beta 2 (GeneID 2783)
- GNB3; G protein subunit beta 3 (GeneID 2784)
- GNB4; G protein subunit beta 4 (GeneID 59345)
- GNB5; G protein subunit beta 5 (GeneID 10681)
- GNG2; G protein subunit gamma 2 (GeneID 54331)
- GNG3; G protein subunit gamma 3 (GeneID 2785)
- GNG4; G protein subunit gamma 4 (GeneID 2786)
- GNG5; G protein subunit gamma 5 (GeneID 2787)
- GNG7; G protein subunit gamma 7 (GeneID 2788)
- GNG8; G protein subunit gamma 8 (GeneID 94235)
- GNG10; G protein subunit gamma 10 (GeneID 2790)
- GNG11; G protein subunit gamma 11 (GeneID 2791)
- GNG12; G protein subunit gamma 12 (GeneID 55970)
- GNG13; G protein subunit gamma 13 (GeneID 51764)
- GNGT1; G protein subunit gamma transducin 1 (GeneID 2792)
- GNGT2; G protein subunit gamma transducin 2 (GeneID 2793)
- PIK3CA; phosphatidylinositol-4,5-bisphosphate 3-kinase catalytic subunit alpha (GeneID 5290)
- PIK3CB; phosphatidylinositol-4,5-bisphosphate 3-kinase catalytic subunit beta (GeneID 5291)
- PIK3CD; phosphatidylinositol-4,5-bisphosphate 3-kinase catalytic subunit delta (GeneID 5293)

This network is CCR2-GNB/G-PI3K signaling pathway.
KEGG network element N01770, Homo sapiens
Type: Reference

Network maps
- Chemokine signaling (nt06533)

Pathways
- Chemokine signaling pathway (hsa04062)

References
- Bose S and Cho J. Role of chemokine CCL2 and its receptor CCR2 in neurodegenerative diseases. Arch Pharm Res 36:1039-50 (2013) PMID:23771498
